# artefenomel
Type: synthetic organic

Targets:
-  (plasmodium falciparum; >60% inhibition of exflagellation following 24hour exposure of mature gametocytes to 10µM artefenomel; PMID 22363211)
-  (pIC50 8.7; plasmodium falciparum nf54; [3H]-hypoxanthine incorporation; PMID 21300861)
-  (pIC50 8.8; plasmodium falciparum k1; [3H]-hypoxanthine incorporation; PMID 21300861)